Curated chemical-gene interactions, Comparative Toxicogenomics Database (part 1 of 10)
Organism: Rattus norvegicus

The compound analog results in increased activity of protein:
- Gclc, Gsr (PMID 21328628)

The compound results in increased activity of protein:
- Gsr (PMID 17119269)

The compound results in increased expression of protein:
- Hspa9 (PMID 21616119)

Interactions in context:
- the compound inhibits the reaction [Carbon Tetrachloride results in decreased expression of 9530082P21RIKL mRNA] (PMID 31150632)
- the compound inhibits the reaction [Carbon Tetrachloride results in decreased expression of A1CF mRNA] (PMID 31150632)
- the compound inhibits the reaction [Carbon Tetrachloride results in increased expression of A2M mRNA] (PMID 31150632)
- the compound inhibits the reaction [Carbon Tetrachloride results in decreased expression of AADAC mRNA] (PMID 31150632)
- the compound inhibits the reaction [Carbon Tetrachloride results in decreased expression of AADAT mRNA] (PMID 31150632)
- the compound inhibits the reaction [Carbon Tetrachloride results in decreased expression of AAMDC mRNA] (PMID 31150632)
- the compound inhibits the reaction [Carbon Tetrachloride results in increased expression of AATF mRNA] (PMID 31150632)
- the compound inhibits the reaction [Carbon Tetrachloride results in decreased expression of ABAT mRNA] (PMID 31150632)
- the compound inhibits the reaction [Carbon Tetrachloride results in decreased expression of ABCA2 mRNA] (PMID 31150632)
- the compound inhibits the reaction [Carbon Tetrachloride results in decreased expression of ABCA3 mRNA] (PMID 31150632)
- the compound inhibits the reaction [Carbon Tetrachloride results in decreased expression of ABCA6 mRNA] (PMID 31150632)
- the compound inhibits the reaction [Carbon Tetrachloride results in decreased expression of ABCA8A mRNA] (PMID 31150632)
- the compound inhibits the reaction [Carbon Tetrachloride results in increased expression of ABCB1A mRNA] (PMID 31150632)
- the compound inhibits the reaction [Carbon Tetrachloride results in increased expression of ABCB1B mRNA] (PMID 31150632)
- the compound inhibits the reaction [Carbon Tetrachloride results in decreased expression of ABCB4 mRNA] (PMID 31150632)
- the compound inhibits the reaction [Carbon Tetrachloride results in decreased expression of ABCB7 mRNA] (PMID 31150632)
- the compound inhibits the reaction [Carbon Tetrachloride results in decreased expression of ABCC6 mRNA] (PMID 31150632)
- the compound inhibits the reaction [Carbon Tetrachloride results in decreased expression of ABCC8 mRNA] (PMID 31150632)
- the compound inhibits the reaction [Carbon Tetrachloride results in decreased expression of ABCD1 mRNA] (PMID 31150632)
- the compound inhibits the reaction [Carbon Tetrachloride results in decreased expression of ABCD2 mRNA] (PMID 31150632)
- the compound inhibits the reaction [Carbon Tetrachloride results in decreased expression of ABCD3 mRNA] (PMID 31150632)
- the compound inhibits the reaction [Carbon Tetrachloride results in decreased expression of ABCD4 mRNA] (PMID 31150632)
- the compound inhibits the reaction [Carbon Tetrachloride results in increased expression of ABCE1 mRNA] (PMID 31150632)
- the compound inhibits the reaction [Carbon Tetrachloride results in decreased expression of ABCG2 mRNA] (PMID 31150632)
- the compound inhibits the reaction [Carbon Tetrachloride results in decreased expression of ABCG3 mRNA] (PMID 31150632)
- the compound inhibits the reaction [Carbon Tetrachloride results in decreased expression of ABCG5 mRNA] (PMID 31150632)
- the compound inhibits the reaction [Carbon Tetrachloride results in decreased expression of ABCG8 mRNA] (PMID 31150632)
- the compound inhibits the reaction [Carbon Tetrachloride results in decreased expression of ABHD1 mRNA] (PMID 31150632)
- the compound inhibits the reaction [Carbon Tetrachloride results in decreased expression of ABHD12 mRNA] (PMID 31150632)
- the compound inhibits the reaction [Carbon Tetrachloride results in decreased expression of ABHD14A mRNA] (PMID 31150632)
- the compound inhibits the reaction [Carbon Tetrachloride results in decreased expression of ABHD14B mRNA] (PMID 31150632)
- the compound inhibits the reaction [Carbon Tetrachloride results in decreased expression of ABHD15 mRNA] (PMID 31150632)
- the compound inhibits the reaction [Carbon Tetrachloride results in increased expression of ABHD17B mRNA] (PMID 31150632)
- the compound inhibits the reaction [Carbon Tetrachloride results in decreased expression of ABHD18 mRNA] (PMID 31150632)
- the compound inhibits the reaction [Carbon Tetrachloride results in decreased expression of ABHD2 mRNA] (PMID 31150632)
- the compound inhibits the reaction [Carbon Tetrachloride results in increased expression of ABI1 mRNA] (PMID 31150632)
- the compound inhibits the reaction [Carbon Tetrachloride results in decreased expression of ACAA1A mRNA] (PMID 31150632)
- the compound inhibits the reaction [Carbon Tetrachloride results in decreased expression of ACACB mRNA] (PMID 31150632)
- the compound inhibits the reaction [Carbon Tetrachloride results in decreased expression of ACAD10 mRNA] (PMID 31150632)
- the compound inhibits the reaction [Carbon Tetrachloride results in decreased expression of ACAD11 mRNA] (PMID 31150632)
- the compound inhibits the reaction [Carbon Tetrachloride results in decreased expression of ACAD8 mRNA] (PMID 31150632)
- the compound inhibits the reaction [Carbon Tetrachloride results in decreased expression of ACAD9 mRNA] (PMID 31150632)
- the compound inhibits the reaction [Carbon Tetrachloride results in decreased expression of ACADL mRNA] (PMID 31150632)
- the compound inhibits the reaction [Carbon Tetrachloride results in decreased expression of ACADM mRNA] (PMID 31150632)
- the compound inhibits the reaction [Carbon Tetrachloride results in decreased expression of ACADS mRNA] (PMID 31150632)
- the compound inhibits the reaction [Carbon Tetrachloride results in decreased expression of ACADSB mRNA] (PMID 31150632)
- the compound inhibits the reaction [Carbon Tetrachloride results in increased expression of ACAP2 mRNA] (PMID 31150632)
- the compound inhibits the reaction [Carbon Tetrachloride results in decreased expression of ACAT1 mRNA] (PMID 31150632)
- the compound inhibits the reaction [Carbon Tetrachloride results in decreased expression of ACBD4 mRNA] (PMID 31150632)
- the compound inhibits the reaction [Carbon Tetrachloride results in decreased expression of ACBD5 mRNA] (PMID 31150632)
- the compound inhibits the reaction [Carbon Tetrachloride results in increased expression of ACE mRNA] (PMID 31150632)
- the compound inhibits the reaction [Carbon Tetrachloride results in decreased expression of ACMSD mRNA] (PMID 31150632)
- the compound inhibits the reaction [Carbon Tetrachloride results in decreased expression of ACO1 mRNA] (PMID 31150632)
- the compound inhibits the reaction [Carbon Tetrachloride results in decreased expression of ACOT12 mRNA] (PMID 31150632)
- the compound inhibits the reaction [Carbon Tetrachloride results in decreased expression of ACOT13 mRNA] (PMID 31150632)
- the compound inhibits the reaction [Carbon Tetrachloride results in decreased expression of ACOT5 mRNA] (PMID 31150632)
- the compound inhibits the reaction [Carbon Tetrachloride results in increased expression of ACOT9 mRNA] (PMID 31150632)
- the compound inhibits the reaction [Carbon Tetrachloride results in decreased expression of ACOX2 mRNA] (PMID 31150632)
- the compound inhibits the reaction [Carbon Tetrachloride results in decreased expression of ACOX3 mRNA] (PMID 31150632)
- the compound inhibits the reaction [Carbon Tetrachloride results in decreased expression of ACRBP mRNA] (PMID 31150632)
- the compound inhibits the reaction [Carbon Tetrachloride results in decreased expression of ACSF2 mRNA] (PMID 31150632)
- the compound inhibits the reaction [Carbon Tetrachloride results in decreased expression of ACSL1 mRNA] (PMID 31150632)
- the compound inhibits the reaction [Carbon Tetrachloride results in decreased expression of ACSM1 mRNA] (PMID 31150632)
- the compound inhibits the reaction [Carbon Tetrachloride results in decreased expression of ACSM2 mRNA] (PMID 31150632)
- the compound inhibits the reaction [Carbon Tetrachloride results in decreased expression of ACSM5 mRNA] (PMID 31150632)
- the compound inhibits the reaction [Carbon Tetrachloride results in decreased expression of ACSS3 mRNA] (PMID 31150632)
- the compound inhibits the reaction [Carbon Tetrachloride results in increased expression of ACTA1 mRNA] (PMID 31150632)
- the compound inhibits the reaction [Carbon Tetrachloride results in increased expression of ACTA2 mRNA] (PMID 31150632)
- the compound inhibits the reaction [Carbon Tetrachloride results in increased expression of ACTG1 mRNA] (PMID 31150632)
- the compound inhibits the reaction [Carbon Tetrachloride results in decreased expression of ACY1 mRNA] (PMID 31150632)
- the compound inhibits the reaction [Carbon Tetrachloride results in decreased expression of ACY3 mRNA] (PMID 31150632)
- the compound inhibits the reaction [Carbon Tetrachloride results in decreased expression of ADAL mRNA] (PMID 31150632)
- the compound inhibits the reaction [Carbon Tetrachloride results in decreased expression of ADAMTS10 mRNA] (PMID 31150632)
- the compound inhibits the reaction [Carbon Tetrachloride results in decreased expression of ADAMTS7 mRNA] (PMID 31150632)
- the compound inhibits the reaction [Carbon Tetrachloride results in decreased expression of ADAMTSL4 mRNA] (PMID 31150632)
- the compound inhibits the reaction [Carbon Tetrachloride results in decreased expression of ADCY10 mRNA] (PMID 31150632)
- the compound inhibits the reaction [Carbon Tetrachloride results in decreased expression of ADCY6 mRNA] (PMID 31150632)
- the compound inhibits the reaction [Carbon Tetrachloride results in decreased expression of ADCY9 mRNA] (PMID 31150632)
- the compound inhibits the reaction [Carbon Tetrachloride results in decreased expression of ADH1 mRNA] (PMID 31150632)
- the compound inhibits the reaction [Carbon Tetrachloride results in decreased expression of ADH4 mRNA] (PMID 31150632)
- the compound inhibits the reaction [Carbon Tetrachloride results in decreased expression of ADH5 mRNA] (PMID 31150632)
- the compound inhibits the reaction [Carbon Tetrachloride results in decreased expression of ADH6 mRNA] (PMID 31150632)
- the compound inhibits the reaction [Carbon Tetrachloride results in decreased expression of ADH7 mRNA] (PMID 31150632)
- the compound inhibits the reaction [Carbon Tetrachloride results in decreased expression of ADHFE1 mRNA] (PMID 31150632)
- the compound inhibits the reaction [Carbon Tetrachloride results in decreased expression of ADIPOQ mRNA] (PMID 31150632)
- the compound inhibits the reaction [Carbon Tetrachloride results in increased expression of ADM2 mRNA] (PMID 31150632)
- the compound inhibits the reaction [Carbon Tetrachloride results in increased expression of ADPGK mRNA] (PMID 31150632)
- the compound inhibits the reaction [Carbon Tetrachloride results in decreased expression of ADRA1B mRNA] (PMID 31150632)
- the compound inhibits the reaction [Carbon Tetrachloride results in increased expression of ADRM1 mRNA] (PMID 31150632)
- the compound inhibits the reaction [Carbon Tetrachloride results in decreased expression of ADSS1 mRNA] (PMID 31150632)
- the compound inhibits the reaction [Carbon Tetrachloride results in decreased expression of ADTRP mRNA] (PMID 31150632)
- the compound inhibits the reaction [Carbon Tetrachloride results in increased expression of AEN mRNA] (PMID 31150632)
- the compound inhibits the reaction [Carbon Tetrachloride results in increased expression of AFG2A mRNA] (PMID 31150632)
- the compound inhibits the reaction [Carbon Tetrachloride results in decreased expression of AFM mRNA] (PMID 31150632)
- the compound inhibits the reaction [Carbon Tetrachloride results in decreased expression of AFP mRNA] (PMID 31150632)
- the compound inhibits the reaction [Carbon Tetrachloride results in decreased expression of AGA mRNA] (PMID 31150632)
- the compound inhibits the reaction [Carbon Tetrachloride results in decreased expression of AGFG2 mRNA] (PMID 31150632)
- the compound inhibits the reaction [Carbon Tetrachloride results in decreased expression of AGL mRNA] (PMID 31150632)
- the compound inhibits the reaction [Carbon Tetrachloride results in decreased expression of AGMAT mRNA] (PMID 31150632)
- the compound inhibits the reaction [Carbon Tetrachloride results in decreased expression of AGO4 mRNA] (PMID 31150632)
- the compound inhibits the reaction [Carbon Tetrachloride results in increased expression of AGPS mRNA] (PMID 31150632)
- the compound inhibits the reaction [Carbon Tetrachloride results in increased expression of AGTPBP1 mRNA] (PMID 31150632)
- the compound inhibits the reaction [Carbon Tetrachloride results in decreased expression of AGXT2 mRNA] (PMID 31150632)
- the compound inhibits the reaction [Carbon Tetrachloride results in increased expression of AHCYL2 mRNA] (PMID 31150632)
- the compound inhibits the reaction [Carbon Tetrachloride results in decreased expression of AHR mRNA] (PMID 31150632)
- the compound inhibits the reaction [Carbon Tetrachloride results in increased expression of AHSA1 mRNA] (PMID 31150632)
- the compound inhibits the reaction [Carbon Tetrachloride results in decreased expression of AHSG mRNA] (PMID 31150632)
- the compound inhibits the reaction [Carbon Tetrachloride results in decreased expression of AIFM1 mRNA] (PMID 31150632)
- the compound inhibits the reaction [Carbon Tetrachloride results in increased expression of AIMP1 mRNA] (PMID 31150632)
- the compound inhibits the reaction [Carbon Tetrachloride results in decreased expression of AK3 mRNA] (PMID 31150632)
- the compound inhibits the reaction [Carbon Tetrachloride results in decreased expression of AKAP1 mRNA] (PMID 31150632)
- the compound inhibits the reaction [Carbon Tetrachloride results in increased expression of AKAP17A mRNA] (PMID 31150632)
- the compound inhibits the reaction [Carbon Tetrachloride results in decreased expression of AKAP5 mRNA] (PMID 31150632)
- the compound inhibits the reaction [Carbon Tetrachloride results in increased expression of AKIRIN2 mRNA] (PMID 31150632)
- the compound inhibits the reaction [Carbon Tetrachloride results in increased expression of AKNAD1 mRNA] (PMID 31150632)
- the compound inhibits the reaction [Carbon Tetrachloride results in decreased expression of AKR1C2 mRNA] (PMID 31150632)
- the compound inhibits the reaction [Carbon Tetrachloride results in decreased expression of AKR1E2 mRNA] (PMID 31150632)
- the compound inhibits the reaction [Carbon Tetrachloride results in decreased expression of AKR7A2 mRNA] (PMID 31150632)
- the compound inhibits the reaction [Carbon Tetrachloride results in decreased expression of ALAD mRNA] (PMID 31150632)
- the compound inhibits the reaction [Carbon Tetrachloride results in decreased expression of ALAS1 mRNA] (PMID 31150632)
- the compound inhibits the reaction [Carbon Tetrachloride results in decreased expression of ALB mRNA] (PMID 31150632)
- the compound inhibits the reaction [Carbon Tetrachloride results in increased expression of ALDH18A1 mRNA] (PMID 31150632)
- the compound inhibits the reaction [Carbon Tetrachloride results in decreased expression of ALDH1A1 mRNA] (PMID 31150632)
- the compound inhibits the reaction [Carbon Tetrachloride results in decreased expression of ALDH1B1 mRNA] (PMID 31150632)
- the compound inhibits the reaction [Carbon Tetrachloride results in decreased expression of ALDH3A2 mRNA] (PMID 31150632)
- the compound inhibits the reaction [Carbon Tetrachloride results in decreased expression of ALDH4A1 mRNA] (PMID 31150632)
- the compound inhibits the reaction [Carbon Tetrachloride results in decreased expression of ALDH5A1 mRNA] (PMID 31150632)
- the compound inhibits the reaction [Carbon Tetrachloride results in decreased expression of ALDH6A1 mRNA] (PMID 31150632)
- the compound inhibits the reaction [Carbon Tetrachloride results in decreased expression of ALDH7A1 mRNA] (PMID 31150632)
- the compound inhibits the reaction [Carbon Tetrachloride results in decreased expression of ALDH8A1 mRNA] (PMID 31150632)
- the compound inhibits the reaction [Carbon Tetrachloride results in decreased expression of ALDH9A1 mRNA] (PMID 31150632)
- the compound inhibits the reaction [Carbon Tetrachloride results in increased expression of ALDOA mRNA] (PMID 31150632)
- the compound inhibits the reaction [Carbon Tetrachloride results in increased expression of ALG12 mRNA] (PMID 31150632)
- the compound inhibits the reaction [Carbon Tetrachloride results in decreased expression of ALG6 mRNA] (PMID 31150632)
- the compound inhibits the reaction [Carbon Tetrachloride results in increased expression of ALKBH1 mRNA] (PMID 31150632)
- the compound inhibits the reaction [Carbon Tetrachloride results in decreased expression of ALKBH2 mRNA] (PMID 31150632)
- the compound inhibits the reaction [Carbon Tetrachloride results in decreased expression of ALKBH7 mRNA] (PMID 31150632)
- the compound inhibits the reaction [Carbon Tetrachloride results in increased expression of ALOXE3 mRNA] (PMID 31150632)
- the compound inhibits the reaction [Carbon Tetrachloride results in decreased expression of ALS2 mRNA] (PMID 31150632)
- the compound inhibits the reaction [Carbon Tetrachloride results in increased expression of ALYREF mRNA] (PMID 31150632)
- the compound inhibits the reaction [Carbon Tetrachloride results in decreased expression of AMACR mRNA] (PMID 31150632)
- the compound inhibits the reaction [Carbon Tetrachloride results in decreased expression of AMDHD1 mRNA] (PMID 31150632)
- the compound inhibits the reaction [Carbon Tetrachloride results in decreased expression of AMOT mRNA] (PMID 31150632)
- the compound inhibits the reaction [Carbon Tetrachloride results in increased expression of AMPD3 mRNA] (PMID 31150632)
- the compound inhibits the reaction [Carbon Tetrachloride results in decreased expression of AMT mRNA] (PMID 31150632)
- the compound inhibits the reaction [Carbon Tetrachloride results in decreased expression of AMY1A mRNA] (PMID 31150632)
- the compound inhibits the reaction [Carbon Tetrachloride results in decreased expression of ANAPC11 mRNA] (PMID 31150632)
- the compound inhibits the reaction [Carbon Tetrachloride results in increased expression of ANAPC16 mRNA] (PMID 31150632)
- the compound inhibits the reaction [Carbon Tetrachloride results in decreased expression of ANG mRNA] (PMID 31150632)
- the compound inhibits the reaction [Carbon Tetrachloride results in decreased expression of ANG2 mRNA] (PMID 31150632)
- the compound inhibits the reaction [Carbon Tetrachloride results in decreased expression of ANGPTL3 mRNA] (PMID 31150632)
- the compound inhibits the reaction [Carbon Tetrachloride results in increased expression of ANKRD13B mRNA] (PMID 31150632)
- the compound inhibits the reaction [Carbon Tetrachloride results in decreased expression of ANKRD46 mRNA] (PMID 31150632)
- the compound inhibits the reaction [Carbon Tetrachloride results in decreased expression of ANKS4B mRNA] (PMID 31150632)
- the compound inhibits the reaction [Carbon Tetrachloride results in decreased expression of ANP32A mRNA] (PMID 31150632)
- the compound inhibits the reaction [Carbon Tetrachloride results in decreased expression of ANPEP mRNA] (PMID 31150632)
- the compound inhibits the reaction [Carbon Tetrachloride results in decreased expression of ANTKMT mRNA] (PMID 31150632)
- the compound inhibits the reaction [Carbon Tetrachloride results in increased expression of ANXA2 mRNA] (PMID 31150632)
- the compound inhibits the reaction [Carbon Tetrachloride results in increased expression of ANXA2-PS1 mRNA] (PMID 31150632)
- the compound inhibits the reaction [Carbon Tetrachloride results in decreased expression of ANXA6 mRNA] (PMID 31150632)
- the compound inhibits the reaction [Carbon Tetrachloride results in increased expression of ANXA7 mRNA] (PMID 31150632)
- the compound inhibits the reaction [Carbon Tetrachloride results in increased expression of ANXA8 mRNA] (PMID 31150632)
- the compound inhibits the reaction [Carbon Tetrachloride results in decreased expression of AOX3 mRNA] (PMID 31150632)
- the compound inhibits the reaction [Carbon Tetrachloride results in decreased expression of AP1S2 mRNA] (PMID 31150632)
- the compound inhibits the reaction [Carbon Tetrachloride results in decreased expression of APC2 mRNA] (PMID 31150632)
- the compound inhibits the reaction [Carbon Tetrachloride results in decreased expression of APCDD1 mRNA] (PMID 31150632)
- the compound inhibits the reaction [Carbon Tetrachloride results in increased expression of APEX1 mRNA] (PMID 31150632)
- the compound inhibits the reaction [Carbon Tetrachloride results in decreased expression of APMAP mRNA] (PMID 31150632)
- the compound inhibits the reaction [Carbon Tetrachloride results in decreased expression of APOA2 mRNA] (PMID 31150632)
- the compound inhibits the reaction [Carbon Tetrachloride results in decreased expression of APOC2 mRNA] (PMID 31150632)
- the compound inhibits the reaction [Carbon Tetrachloride results in decreased expression of APOC3 mRNA] (PMID 31150632)
- the compound inhibits the reaction [Carbon Tetrachloride results in decreased expression of APOC4 mRNA] (PMID 31150632)
- the compound inhibits the reaction [Carbon Tetrachloride results in decreased expression of APOE mRNA] (PMID 31150632)
- the compound inhibits the reaction [Carbon Tetrachloride results in decreased expression of APOF mRNA] (PMID 31150632)
- the compound inhibits the reaction [Carbon Tetrachloride results in decreased expression of APOH mRNA] (PMID 31150632)
- the compound inhibits the reaction [Carbon Tetrachloride results in decreased expression of APOM mRNA] (PMID 31150632)
- the compound inhibits the reaction [Carbon Tetrachloride results in decreased expression of APON mRNA] (PMID 31150632)
- the compound inhibits the reaction [Carbon Tetrachloride results in decreased expression of APOOL mRNA] (PMID 31150632)
- the compound inhibits the reaction [Carbon Tetrachloride results in increased expression of APPL1 mRNA] (PMID 31150632)
- the compound inhibits the reaction [Carbon Tetrachloride results in increased expression of APPL2 mRNA] (PMID 31150632)
- the compound inhibits the reaction [Carbon Tetrachloride results in decreased expression of AQP11 mRNA] (PMID 31150632)
- the compound inhibits the reaction [Carbon Tetrachloride results in decreased expression of AQP9 mRNA] (PMID 31150632)
- the compound inhibits the reaction [Carbon Tetrachloride results in decreased expression of ARB2A mRNA] (PMID 31150632)
- the compound inhibits the reaction [Carbon Tetrachloride results in increased expression of ARF2 mRNA] (PMID 31150632)
- the compound inhibits the reaction [Carbon Tetrachloride results in increased expression of ARF4 mRNA] (PMID 31150632)
- the compound inhibits the reaction [Carbon Tetrachloride results in increased expression of ARFGAP1 mRNA] (PMID 31150632)
- the compound inhibits the reaction [Carbon Tetrachloride results in increased expression of ARFGAP3 mRNA] (PMID 31150632)
- the compound inhibits the reaction [Carbon Tetrachloride results in increased expression of ARFIP1 mRNA] (PMID 31150632)
- the compound inhibits the reaction [Carbon Tetrachloride results in increased expression of ARFRP1 mRNA] (PMID 31150632)
- the compound inhibits the reaction [Carbon Tetrachloride results in increased expression of ARGLU1 mRNA] (PMID 31150632)
- the compound inhibits the reaction [Carbon Tetrachloride results in decreased expression of ARHGAP24 mRNA] (PMID 31150632)
- the compound inhibits the reaction [Carbon Tetrachloride results in decreased expression of ARHGAP29 mRNA] (PMID 31150632)
- the compound inhibits the reaction [Carbon Tetrachloride results in decreased expression of ARHGAP35 mRNA] (PMID 31150632)
- the compound inhibits the reaction [Carbon Tetrachloride results in increased expression of ARHGAP42 mRNA] (PMID 31150632)
- the compound inhibits the reaction [Carbon Tetrachloride results in decreased expression of ARHGAP8 mRNA] (PMID 31150632)
- the compound inhibits the reaction [Carbon Tetrachloride results in decreased expression of ARHGEF26 mRNA] (PMID 31150632)
- the compound inhibits the reaction [Carbon Tetrachloride results in decreased expression of ARHGEF37 mRNA] (PMID 31150632)
- the compound inhibits the reaction [Carbon Tetrachloride results in decreased expression of ARHGEF40 mRNA] (PMID 31150632)
- the compound inhibits the reaction [Carbon Tetrachloride results in increased expression of ARID5A mRNA] (PMID 31150632)
- the compound inhibits the reaction [Carbon Tetrachloride results in increased expression of ARL10 mRNA] (PMID 31150632)
- the compound inhibits the reaction [Carbon Tetrachloride results in increased expression of ARL4A mRNA] (PMID 31150632)
- the compound inhibits the reaction [Carbon Tetrachloride results in increased expression of ARMC6 mRNA] (PMID 31150632)
- the compound inhibits the reaction [Carbon Tetrachloride results in increased expression of ARMCX3 mRNA] (PMID 31150632)
- the compound inhibits the reaction [Carbon Tetrachloride results in decreased expression of ARPIN mRNA] (PMID 31150632)
- the compound inhibits the reaction [Carbon Tetrachloride results in decreased expression of ARRDC3 mRNA] (PMID 31150632)
- the compound inhibits the reaction [Carbon Tetrachloride results in increased expression of ARRDC4 mRNA] (PMID 31150632)
- the compound inhibits the reaction [Carbon Tetrachloride results in decreased expression of ARSA mRNA] (PMID 31150632)
- the compound inhibits the reaction [Carbon Tetrachloride results in increased expression of ASAP2 mRNA] (PMID 31150632)
- the compound inhibits the reaction [Carbon Tetrachloride results in increased expression of ASCC2 mRNA] (PMID 31150632)
- the compound inhibits the reaction [Carbon Tetrachloride results in decreased expression of ASGR1 mRNA] (PMID 31150632)
- the compound inhibits the reaction [Carbon Tetrachloride results in decreased expression of ASGR2 mRNA] (PMID 31150632)
- the compound inhibits the reaction [Carbon Tetrachloride results in decreased expression of ASIC2 mRNA] (PMID 31150632)
- the compound inhibits the reaction [Carbon Tetrachloride results in increased expression of ASNS mRNA] (PMID 31150632)
- the compound inhibits the reaction [Carbon Tetrachloride results in increased expression of ASNSD1 mRNA] (PMID 31150632)
- the compound inhibits the reaction [Carbon Tetrachloride results in decreased expression of ASPDH mRNA] (PMID 31150632)
- the compound inhibits the reaction [Carbon Tetrachloride results in decreased expression of ASPH mRNA] (PMID 31150632)
- the compound inhibits the reaction [Carbon Tetrachloride results in increased expression of ATAD3A mRNA] (PMID 31150632)
- the compound inhibits the reaction [Carbon Tetrachloride results in increased expression of ATF4 mRNA] (PMID 31150632)
- the compound inhibits the reaction [Carbon Tetrachloride results in increased expression of ATF6 mRNA] (PMID 31150632)
- the compound inhibits the reaction [Carbon Tetrachloride results in decreased expression of ATG10 mRNA] (PMID 31150632)
- the compound inhibits the reaction [Carbon Tetrachloride results in decreased expression of ATG4C mRNA] (PMID 31150632)
- the compound inhibits the reaction [Carbon Tetrachloride results in decreased expression of ATG9A mRNA] (PMID 31150632)
- the compound inhibits the reaction [Carbon Tetrachloride results in increased expression of ATIC mRNA] (PMID 31150632)
- the compound inhibits the reaction [Carbon Tetrachloride results in decreased expression of ATOH8 mRNA] (PMID 31150632)
- the compound inhibits the reaction [Carbon Tetrachloride results in decreased expression of ATOSA mRNA] (PMID 31150632)

Compound: schizandrin B (MeSH C015499)
